COQ10 (SGD:S000005368)
Organism: Saccharomyces cerevisiae S288C
Type: Gene Ontology causal activity model

Annotated activities:
- COQ10 has molecular carrier activity; input ubiquinone-6 [direct assay: PMID 16230336]
- COQ10 acts in ubiquinone biosynthetic process [mutant phenotype: PMID 23270816]
- COQ10 has ubiquinone binding [direct assay: PMID 16230336]
Other statements:
- COQ10 (located in mitochondrial inner membrane) [direct assay: PMID 16230336]
- COQ10 (located in mitochondrion) [high throughput direct assay: PMID 16823961]